LPS lipid A biosynthesis in Streptomyces griseus subsp. griseus (strain JCM 4626 / CBS 651.72 / NBRC 13350 / KCC S-0626 / ISP 5235)

Class: Bacterial outer membrane biogenesis

Member: Bifunctional protein GlmU, gene glmU (SGR_4384), UniProt B1VUI7, EC 2.7.7.23, 2.3.1.157
  alpha-D-glucosamine 1-phosphate + acetyl-CoA = N-acetyl-alpha-D-glucosamine 1-phosphate + CoA + H(+) [RHEA:13725]
  N-acetyl-alpha-D-glucosamine 1-phosphate + UTP + H(+) = UDP-N-acetyl-alpha-D-glucosamine + diphosphate [RHEA:13509]
  Cofactors: Mg(2+)
  Location: Cytoplasm
  Function: Catalyzes the last two sequential reactions in the de novo biosynthetic pathway for UDP-N-acetylglucosamine (UDP-GlcNAc). The C-terminal domain catalyzes the transfer of acetyl group from acetyl coenzyme A to glucosamine-1-phosphate (GlcN-1-P) to produce N-acetylglucosamine-1-phosphate (GlcNAc-1-P), which is converted into UDP-GlcNAc by the transfer of uridine 5-monophosphate (from uridine 5-triphosphate), a reaction catalyzed by the N-terminal domain.
  Evidence for the pathway: by sequence model
